Reaction: a medium-chain fatty acid + CoA = a medium-chain fatty acyl-CoA + H2O
Not balanced or not checked.
Compounds:
- a medium-chain fatty acid (MNXM61283; chebi:59558), CO2*, charge -1, SMILES [*]C(=O)[O-]
- CoA (MNXM727276; chebi:57287), C21H32N7O16P3S, charge -4, SMILES CC(C)(COP(=O)([O-])OP(=O)([O-])OC[C@H]1O[C@@H](N2C=NC3=C2N=CN=C3N)[C@H](O)[C@@H]1OP(=O)([O-])[O-])[C@@H](O)C(=O)NCCC(=O)NCCS
- a medium-chain fatty acyl-CoA (MNXM730987; metacycM:Medium-Chain-Acyl-CoAs), C27H41N7O17P3S*, charge -4, SMILES [*]CCCCCC(=O)SCCNC(=O)CCNC(=O)[C@H](O)C(C)(C)COP(=O)([O-])OP(=O)([O-])OC[C@H]1O[C@@H](N2C=NC3=C2N=CN=C3N)[C@H](O)[C@@H]1OP(=O)([O-])[O-]
- H2O (WATER; mnx:WATER), H2O, charge 0, SMILES [H]O[H]

The same reaction in each source database:
- MetaCyc: a medium-chain fatty acyl-CoA + H2O => a medium chain fatty acid + coenzyme A + H+

Names: ADP-dependent medium-chain-acyl-CoA hydrolase
EC numbers: 3.1.2.19 (ADP-dependent medium-chain-acyl-CoA hydrolase)
Source identifiers: MetaCyc 3.1.2.19-RXN
MetaNetX MNXR115258
